Curated chemical-gene interactions, Comparative Toxicogenomics Database
Organism: Mus musculus

Interactions in context:
- CYP2E1 protein results in increased metabolism of the compound (PMID 21785163)
- [CYP2E1 protein results in increased metabolism of the compound] which results in increased abundance of Ethylene Oxide (PMID 21785163)

Compound: ethylene (MeSH C036216)
